Organism: Aeromonas salmonicida (strain A449)

Sub-pathway: pyridoxine 5'-phosphate from D-erythrose 4-phosphate
Step 1 of 5: D-erythrose-4-phosphate dehydrogenase, gene epd (ASA_3506), UniProt A4SRF2, EC 1.2.1.72
  D-erythrose 4-phosphate + NAD(+) + H2O = 4-phospho-D-erythronate + NADH + 2 H(+) [RHEA:12056]
  Location: Cytoplasm
  Function: Catalyzes the NAD-dependent conversion of D-erythrose 4-phosphate to 4-phosphoerythronate.
  Evidence for the pathway: by sequence model
Step 2 of 5: Erythronate-4-phosphate dehydrogenase, gene pdxB (ASA_2534), UniProt A4SNU1, EC 1.1.1.290
  4-phospho-D-erythronate + NAD(+) = (R)-3-hydroxy-2-oxo-4-phosphooxybutanoate + NADH + H(+) [RHEA:18829]
  Location: Cytoplasm
  Function: Catalyzes the oxidation of erythronate-4-phosphate to 3-hydroxy-2-oxo-4-phosphonooxybutanoate.
  Evidence for the pathway: by sequence model

Pathway: pyridoxine 5'-phosphate biosynthesis (cofactor biosynthesis) in Aeromonas salmonicida (strain A449).
